Organism: Homo sapiens
Location: Cell projection; filopodium
General function: Involved in GTP binding
Specific function: May be involved in transport between a perinuclear compartment and the plasma membrane, apparently linked to the ABCA1-mediated cholesterol secretion pathway
Domains: Arf (PF00025)

Associated metabolites:
Guanosine triphosphate

Gene Ontology:
Component: cell part; intracellular
Function: nucleotide binding; gtp binding; guanyl ribonucleotide binding; guanyl nucleotide binding; binding; purine nucleotide binding
Process: small gtpase mediated signal transduction; biological regulation; regulation of biological process; intracellular signal transduction; regulation of cellular process; signal transduction

References:
PMID 14702039, PMID 15815621, PMID 15489334, PMID 10462049, PMID 15147902

Protein: ADP-ribosylation factor-like protein 4C (gene ARL4C, UniProt P56559, HMDBP08313, locus 2q37.1); also called ADP-ribosylation factor-like protein 7, ADP-ribosylation factor-like protein LAK